WLS
Organism: Homo sapiens

Complexes listed under this subunit:
WNT3A, WLS [PDB; PDB:7drt]
WLS, WNT8A [PDB; PDB:7kc4]
WNT7A, RECK, WLS [PDB; PDB:8tzp]
HT_DM_Cluster360: GOLGA7B, WLS, GOLGA7 [Compleat; PMID 22036573]